Compound: Vinclozolin
KEGG compound C10981

[Properties]
Formula: C12H9Cl2NO3
Exact mass: 284.9959
Mol weight: 286.11

[Classification]
Endocrine disrupting compounds > Pesticides and herbicides > Carbamate pesticides
Pesticides > Pesticides > Fungicides > Dicarboximide fungicides

[Cross-references]
CAS: 50471-44-8
PubChem: 13164
ChEBI: 9986
NIKKAJI: J1.897J
